Organism: Homo sapiens

Regulation collected from pathway and interaction resources:
NPR2 (Atrial natriuretic peptide receptor 2) acts on [this gene product] [CellCall, HINT, HPRD, PhosphoPoint; PMID 1309330, 1660465, 1672777, 12709393]
EDN1 (Endothelin-1) inhibits [this gene product] [SPIKE, Wang; PMID 16713569]
Signalling regulators without a cited paper, each inhibits [this gene product]: CRH [Wang]
Signalling regulators without a cited paper, each activates [this gene product]: NPPA, TSC22D1 [Wang]
CTNNB1 (Catenin beta-1) induces transcription of [this gene product] [TFactS; PMID 12475749]
LEF1 (Lymphoid enhancer-binding factor 1) induces transcription of [this gene product] [TFactS; PMID 12475749]
TSC22D1 (TSC22 domain family protein 1) induces transcription of [this gene product] [GOA, SIGNOR; PMID 9022669]
Small molecules without a cited paper, each acts on [this gene product]: 448537, 5743 [CancerDrugsDB]
Binding partners, no direction known: HEBP1 [KEGG]; KLF2 [KEGG]; NFE2L2 [KEGG]

Intercellular roles and location: ecm, intracellular, ligand, secreted

Target: NPPC
Identifier: P23582
Protein name: C-type natriuretic peptide